# Polycomb repressive complex 2 (PRC2)

Organism: Homo sapiens

## Subunits
Polycomb protein EED (EED, UniProt O75530). Polycomb group (PcG) protein. Component of the PRC2/EED-EZH2 complex, which methylates 'Lys-9' and 'Lys-27' of histone H3, leading to transcriptional repression of the affected target gene. Also recognizes 'Lys-26' trimethylated histone H1 with the effect of inhibiting PRC2 complex methyltransferase activity on nucleosomal histone H3 'Lys-27', whereas H3 'Lys-27' recognition has the opposite effect, enabling the propagation of this repressive mark. The PRC2/EED-EZH2 complex may also serve as a recruiting platform for DNA methyltransferases, thereby linking two epigenetic repression systems. Genes repressed by the PRC2/EED-EZH2 complex include HOXC8, HOXA9, MYT1 and CDKN2A.
Histone-lysine N-methyltransferase EZH2 (EZH2, UniProt Q15910), EC 2.1.1.43. Polycomb group (PcG) protein. Catalytic subunit of the PRC2/EED-EZH2 complex, which methylates 'Lys-9' (H3K9me) and 'Lys-27' (H3K27me) of histone H3, leading to transcriptional repression of the affected target gene. Able to mono-, di- and trimethylate 'Lys-27' of histone H3 to form H3K27me1, H3K27me2 and H3K27me3, respectively. Compared to EZH2-containing complexes, it is more abundant in embryonic stem cells and plays a major role in forming H3K27me3, which is required for embryonic stem cell identity and proper differentiation. The PRC2/EED-EZH2 complex may also serve as a recruiting platform for DNA methyltransferases, thereby linking two epigenetic repression systems. Genes repressed by the PRC2/EED-EZH2 complex include HOXC8, HOXA9, MYT1, CDKN2A and retinoic acid target genes. EZH2 can also methylate non-histone proteins such as the transcription factor GATA4.
Histone-binding protein RBBP4 (RBBP4, UniProt Q09028). Core histone-binding subunit that may target chromatin assembly factors, chromatin remodeling factors and histone deacetylases to their histone substrates in a manner that is regulated by nucleosomal DNA. Component of several complexes which regulate chromatin metabolism. These include the chromatin assembly factor 1 (CAF-1) complex, which is required for chromatin assembly following DNA replication and DNA repair; the core histone deacetylase (HDAC) complex, which promotes histone deacetylation and consequent transcriptional repression; the nucleosome remodeling and histone deacetylase complex (the NuRD complex), which promotes transcriptional repression by histone deacetylation and nucleosome remodeling; the PRC2/EED-EZH2 complex, which promotes repression of homeotic genes during development; and the NURF (nucleosome remodeling factor) complex.
Histone-binding protein RBBP7 (RBBP7, UniProt Q16576). Core histone-binding subunit that may target chromatin remodeling factors, histone acetyltransferases and histone deacetylases to their histone substrates in a manner that is regulated by nucleosomal DNA. Component of several complexes which regulate chromatin metabolism. These include the type B histone acetyltransferase (HAT) complex, which is required for chromatin assembly following DNA replication; the core histone deacetylase (HDAC) complex, which promotes histone deacetylation and consequent transcriptional repression; the nucleosome remodeling and histone deacetylase complex (the NuRD complex), which promotes transcriptional repression by histone deacetylation and nucleosome remodeling; and the PRC2/EED-EZH2 complex, which promotes repression of homeotic genes during development; and the NURF (nucleosome remodeling factor) complex.
Polycomb protein SUZ12 (SUZ12, UniProt Q15022). Polycomb group (PcG) protein. Component of the PRC2/EED-EZH2 complex, which methylates 'Lys-9' (H3K9me) and 'Lys-27' (H3K27me) of histone H3, leading to transcriptional repression of the affected target gene. The PRC2/EED-EZH2 complex may also serve as a recruiting platform for DNA methyltransferases, thereby linking two epigenetic repression systems. Genes repressed by the PRC2/EED-EZH2 complex include HOXC8, HOXA9, MYT1 and CDKN2A.